ANO6: innate immunity interactions
Curated in InnateDB. Organism: Homo sapiens.

- ANO6 interacts with CEBPD (physical association; ANO6 dna). chromatin immunoprecipitation array, keratinocyte, breast, PMID 21072181